cav1 (ZFIN:ZDB-GENE-030131-2415)
GO-CAM causal activity model. Organism: Danio rerio.

Annotated activities:
- cav1 has beta-catenin binding [PMID 20452340]
- cav1 acts causally upstream of or within cardiac muscle cell proliferation [PMID 26657776]
- cav1 acts causally upstream of or within regulation of defense response to virus [PMID 23874753]
- cav1 acts causally upstream of or within cardiac muscle tissue regeneration [PMID 26657776]
- cav1 acts causally upstream of or within notochord cell vacuolation [PMID 17550965]
- cav1 acts causally upstream of or within regulation of type I interferon-mediated signaling pathway [PMID 23874753]
- cav1 acts causally upstream of or within caveola assembly [PMID 18191225]
- cav1 acts causally upstream of or within dorsal/ventral pattern formation [PMID 20452340]
- cav1 acts causally upstream of or within heart development [PMID 17550965]
- cav1 acts causally upstream of or within neuromast development [PMID 17550965]